Organism: Lactococcus lactis subsp. cremoris (strain SK11)

Member: N-acetylmuramic acid 6-phosphate etherase, gene murQ (LACR_1241), UniProt Q02Z51, EC 4.2.1.126
  N-acetyl-D-muramate 6-phosphate + H2O = N-acetyl-D-glucosamine 6-phosphate + (R)-lactate [RHEA:26410]
  Function: Specifically catalyzes the cleavage of the D-lactyl ether substituent of MurNAc 6-phosphate, producing GlcNAc 6-phosphate and D-lactate.
  Evidence for the pathway: by sequence model

Pathway: N-acetylmuramate degradation (amino-sugar metabolism) in Lactococcus lactis subsp. cremoris (strain SK11).
